Relations of Homo sapiens ACOX3 in Comparative Toxicogenomics Database, through Pathway Commons
This database curates links between chemicals and genes. Its gene-to-gene pairs are inferred by rule, often only because both genes are linked to the same chemical, so the cited papers may not show a direct effect.

ACOX3 is affected by CGP 52608 [PMID 28238834]; Resveratrol [PMID 23557933]; aflatoxin B1 [PMID 27153756, 30157460]; benzo[a]pyrene [PMID 27901495, 30157460]; benzo[e]pyrene [PMID 30157460]; bisphenol A [PMID 34186270, 36232920]; bisphenol F [PMID 34186270]; calcitriol [PMID 21592394]; cyclosporin A [PMID 27989131]; methapyrilene [PMID 30157460]; methylmercury chloride [PMID 28001369]; obeticholic acid [PMID 27939613]; paracetamol [PMID 21420995]; quercetin [PMID 21632981]; sodium arsenite [PMID 28589171]; temozolomide [PMID 31758290]; testosterone [PMID 21592394]; valproic acid [PMID 29154799].
ACOX3 is in a complex with RORA.